A KEGG ortholog group

Pathways
Virion - Orthopoxvirus (map03268)

The ortholog described above: Poxviridae major core protein 4b
KEGG ortholog K25976
Symbol: A3L
